Mahasa2016-tumor–immune surveillance (BioModels MODEL2003040001)

We present a novel mathematical model involving various immune cell populations and tumor cellpopulations. The model describes how tumor cells evolve and survive the brief encounter with theimmune system mediated by natural killer (NK) cells and the activated CD8þcytotoxic T lymphocytes(CTLs). The model is composed of ordinary differential equations describing the interactions betweenthese important immune lymphocytes and various tumor cell populations. Based on up-to-dateknowledge of immune evasion and rational considerations, the model is designed to illustrate how tu-mors evade both arms of host immunity (i.e.innate and adaptive immunity). The model predicts that(a) an influx of an external source of NK cells might play a crucial role in enhancing NK-cell immunesurveillance; (b) the host immune system alone is not fully effective against progression of tumor cells;(c) the development of immunoresistance by tumor cells is inevitable in tumor immune surveillance. Ourmodel also supports the importance of infiltrating NK cells in tumor immune surveillance, which can beenhanced by NK cell-based immunotherapeutic approaches.
Publication: Mathematical model of tumor-immune surveillance. | Mahasa KJ, Ouifki R, Eladdadi A, Pillis L | Journal of theoretical biology , 9/ 2016 , Volume 404 , pages: 312-330 , PubMed ID: 27317864 | DST/NRF Centre of Excellence in Epidemiological Modelling and Analysis (SACEMA), University of Stellenbosch, Stellenbosch, South Africa. Electronic address: [e-mail removed]. | We present a novel mathematical model involving various immune cell populations and tumor cell populations. The model describes how tumor cells evolve and survive the brief encounter with the immune system mediated by natural killer (NK) cells and the activated CD8(+) cytotoxic T lymphocytes (CTLs). The model is composed of ordinary differential equations describing the interactions between these important immune lymphocytes and various tumor cell populations. Based on up-to-date knowledge of immune evasion and rational considerations, the model is designed to illustrate how tumors evade both arms of host immunity (i.e. innate and adaptive immunity). The model predicts that (a) an influx of an external source of NK cells might play a crucial role in enhancing NK-cell immune surveillance; (b) the host immune system alone is not fully effective against progression of tumor cells; (c) the development of immunoresistance by tumor cells is inevitable in tumor immune surveillance. Our model also supports the importance of infiltrating NK cells in tumor immune surveillance, which can be enhanced by NK cell-based immunotherapeutic approaches.

Format: SBML (L2V4)

Annotations: isDescribedBy (1 statement); PubMed 27317864; hasTaxon (1 statement); Taxonomy Homo sapiens; hasProperty (3 statements); Mathematical Modelling Ontology Ordinary differential equation model; Mathematical Modelling Ontology Ordinary differential equation model; NCIt Cancer Immunotherapy; occursIn (1 statement); Brenda Tissue Ontology immune system